Purine degradation (PW001887)

Organism: Escherichia coli K-12 MG1655
Source: ECMDB

Reactions of these enzymes among the pathway's metabolites
1. Pseudouridine + Adenosine triphosphate => Pseudouridine 5'-phosphate + Adenosine diphosphate + Hydrogen ion + ADP; enzyme: Pseudouridine kinase (psuK)
2. Pseudouridine 5'-phosphate + Water => Uracil + D-ribofuranose 5-phosphate; enzyme: Pseudouridine-5'-phosphate glycosidase (psuG)
3. Pseudouridine + Adenosine triphosphate => Pseudouridine 5'-phosphate + Adenosine diphosphate + Hydrogen Ion; enzyme: Pseudouridine kinase (psuK)

Proteins
Pseudouridine kinase (psuK, b2166, P30235); Pseudouridine-5'-phosphate glycosidase (psuG, b2165, P33025)

Metabolites
ADP; Adenosine triphosphate; D-ribofuranose 5-phosphate; Hydrogen ion; Pseudouridine; Pseudouridine 5'-phosphate; Uracil; Water